IKKE inhibits adrenergic signaling to repress thermogenesis
Interaction of Adipocyte Metabolic and Immune Functions Through TBK1. Peng Zhao, et al. Front Immunol. 2020;11:592949. PMC7606291, F1

IKKϵ inhibits adrenergic signaling to repress thermogenesis. IKKϵ activity is induced by proinflammatory stimuli. Active IKKϵ directly phosphorylates and activates PDE3B to reduce cAMP levels. Consequently, IKKϵ inhibits cAMP-mediated adrenergic signaling pathway and represses energy expenditure in adipocytes. PDE3B, phosphodiesterase 3B; cAMP, cyclic AMP; PKA, protein kinase A; HSL, hormone sensitive lipase; UCP1, uncoupling protein 1.
